Regulon: HutC regulon
Organism: Shewanella amazonensis SB2B
Source: RegPrecise 3
Regulator type: Transcription factor
Regulation mode: repressor
Size: 2 genes in 2 operons
Method: comparative genomics reconstruction; positions are relative to the first gene's start codon
Biological process: Histidine utilization
Effector: cis-Urocanic acid
Regulator family: GntR/Others
Regulator locus tag: Sama_0081
Regulog: HutC - Shewanellaceae

Regulated operons:
- hutC. Sites: CAGCCAGTATCTACTTGTAT at -99 (score 4); CTACTTGTATATACAAGTTT at -89 (score 6.2). Genes: hutC (Sama_0081): Histidine utilization repressor, GntR family.
- hutI. Sites: AAACTTGTATATACAAGTAG at -145 (score 6.3); ATACAAGTAGATACTGGCTG at -135 (score 3.4). Genes: hutI (Sama_0080): Imidazolonepropionase (EC 3.5.2.7).
